Phosphatidylglycerophosphatase B (pgpB, b1278, UniProt P0A924) (part 3 of 3)

Organism: Escherichia coli K-12 MG1655

Pathways:
phospholipid biosynthesis CL(16:0/16:1(9Z)/17:0cycw7c/16:1(9Z)) (PW001325); phospholipid biosynthesis CL(16:0/16:1(9Z)/17:0cycw7c/17:0cycw7c) (PW001327); phospholipid biosynthesis CL(16:0/16:1(9Z)/18:1(9Z)/16:0) (PW001328); phospholipid biosynthesis CL(16:0/16:1(9Z)/18:1(9Z)/16:1(9Z)) (PW001329); phospholipid biosynthesis CL(16:0/16:1(9Z)/18:1(9Z)/18:1(9Z)) (PW001330); phospholipid biosynthesis CL(16:0/16:1(9Z)/19:0cycv8c/16:0) (PW001335); phospholipid biosynthesis CL(16:0/16:1(9Z)/19:0cycv8c/16:1(9Z)) (PW001336); phospholipid biosynthesis CL(16:0/16:1(9Z)/19:0cycv8c/19:0cycv8c) (PW001337); phospholipid biosynthesis CL(16:0/17:0cycw7c/14:0/16:0) (PW001338); phospholipid biosynthesis CL(16:0/17:0cycw7c/14:0/17:0cycw7c) (PW001339); phospholipid biosynthesis CL(16:0/17:0cycw7c/16:0/14:0) (PW001342); phospholipid biosynthesis CL(16:0/17:0cycw7c/16:0/17:0cycw7c) (PW001343); phospholipid biosynthesis CL(16:0/17:0cycw7c/16:1(9Z)/16:1(9Z)) (PW001344); phospholipid biosynthesis CL(16:0/17:0cycw7c/16:1(9Z)/17:0cycw7c) (PW001345); phospholipid biosynthesis CL(16:0/17:0cycw7c/17:0cycw7c/14:0) (PW001346); phospholipid biosynthesis CL(16:0/17:0cycw7c/17:0cycw7c/16:1(9Z)) (PW001347); phospholipid biosynthesis CL(16:0/17:0cycw7c/17:0cycw7c/17:0cycw7c) (PW001351); phospholipid biosynthesis CL(16:0/17:0cycw7c/17:0cycw7c/18:1(9Z)) (PW001348); phospholipid biosynthesis CL(16:0/17:0cycw7c/17:0cycw7c/19:0cycv8c) (PW001349); phospholipid biosynthesis CL(16:0/17:0cycw7c/18:1(9Z)/17:0cycw7c) (PW001350); phospholipid biosynthesis CL(16:0/17:0cycw7c/18:1(9Z)/18:1(9Z)) (PW001352); phospholipid biosynthesis CL(16:0/17:0cycw7c/19:0cycv8c/17:0cycw7c) (PW001353); phospholipid biosynthesis CL(16:0/18:1(9Z)/14:0/14:0) (PW001355); phospholipid biosynthesis CL(16:0/18:1(9Z)/14:0/16:0) (PW001356); phospholipid biosynthesis CL(16:0/18:1(9Z)/14:0/18:1(9Z)) (PW001357); phospholipid biosynthesis CL(16:0/18:1(9Z)/16:0/14:0) (PW001358); phospholipid biosynthesis CL(16:0/18:1(9Z)/16:0/17:0cycw7c) (PW001359); phospholipid biosynthesis CL(16:0/18:1(9Z)/16:0/18:1(9Z)) (PW001360); phospholipid biosynthesis CL(16:0/18:1(9Z)/16:0/19:0cycv8c) (PW001361); phospholipid biosynthesis CL(16:0/18:1(9Z)/16:1(9Z)/16:1(9Z)) (PW001362); phospholipid biosynthesis CL(16:0/18:1(9Z)/16:1(9Z)/18:1(9Z)) (PW001363); phospholipid biosynthesis CL(16:0/18:1(9Z)/17:0cycw7c/16:0) (PW001364); phospholipid biosynthesis CL(16:0/18:1(9Z)/17:0cycw7c/17:0cycw7c) (PW001365); phospholipid biosynthesis CL(16:0/18:1(9Z)/17:0cycw7c/18:1(9Z)) (PW001366); phospholipid biosynthesis CL(16:0/18:1(9Z)/18:1(9Z)/14:0) (PW001367); phospholipid biosynthesis CL(16:0/18:1(9Z)/18:1(9Z)/16:0) (PW001368); phospholipid biosynthesis CL(16:0/18:1(9Z)/18:1(9Z)/16:1(9Z)) (PW001369); phospholipid biosynthesis CL(16:0/18:1(9Z)/18:1(9Z)/17:0cycw7c) (PW001370); phospholipid biosynthesis CL(16:0/18:1(9Z)/18:1(9Z)/18:1(9Z)) (PW001371); phospholipid biosynthesis CL(16:0/18:1(9Z)/18:1(9Z)/19:0cycv8c) (PW001378); phospholipid biosynthesis CL(16:0/18:1(9Z)/19:0cycv8c/16:0) (PW001379); phospholipid biosynthesis CL(16:0/18:1(9Z)/19:0cycv8c/18:1(9Z)) (PW001380); phospholipid biosynthesis CL(16:0/18:1(9Z)/19:0cycv8c/19:0cycv8c) (PW001381); phospholipid biosynthesis CL(16:0/19:0cycv8c/14:0/14:0) (PW001382); phospholipid biosynthesis CL(16:0/19:0cycv8c/14:0/16:0) (PW001389); phospholipid biosynthesis CL(16:0/19:0cycv8c/14:0/19:0cycv8c) (PW001390); phospholipid biosynthesis CL(16:0/19:0cycv8c/16:0/14:0) (PW001391); phospholipid biosynthesis CL(16:0/19:0cycv8c/16:0/17:0cycw7c) (PW001392); phospholipid biosynthesis CL(16:0/19:0cycv8c/16:1(9Z)/16:1(9Z)) (PW001393); phospholipid biosynthesis CL(16:0/19:0cycv8c/16:1(9Z)/19:0cycv8c) (PW001398); phospholipid biosynthesis CL(16:0/19:0cycv8c/17:0cycw7c/16:0) (PW001399); phospholipid biosynthesis CL(16:0/19:0cycv8c/17:0cycw7c/17:0cycw7c) (PW001400); phospholipid biosynthesis CL(16:0/19:0cycv8c/17:0cycw7c/19:0cycv8c) (PW001401); phospholipid biosynthesis CL(16:0/19:0cycv8c/18:1(9Z)/18:1(9Z)) (PW001402); phospholipid biosynthesis CL(16:0/19:0cycv8c/18:1(9Z)/19:0cycv8c) (PW001409); phospholipid biosynthesis CL(16:0/19:0cycv8c/19:0cycv8c/14:0) (PW001410); phospholipid biosynthesis CL(16:0/19:0cycv8c/19:0cycv8c/16:1(9Z)) (PW001411); phospholipid biosynthesis CL(16:0/19:0cycv8c/19:0cycv8c/17:0cycw7c) (PW001412); phospholipid biosynthesis CL(16:0/19:0cycv8c/19:0cycv8c/18:1(9Z)) (PW001413); phospholipid biosynthesis CL(16:1(9Z)/14:0/14:0/16:1(9Z)) (PW001416); phospholipid biosynthesis CL(16:1(9Z)/14:0/14:0/18:1(9Z)) (PW001417); phospholipid biosynthesis CL(16:1(9Z)/14:0/14:0/19:0cycv8c) (PW001418); phospholipid biosynthesis CL(16:1(9Z)/14:0/16:1(9Z)/14:0) (PW001419); phospholipid biosynthesis CL(16:1(9Z)/14:0/17:0cycw7c/17:0cycw7c) (PW001421); phospholipid biosynthesis CL(16:1(9Z)/14:0/18:1(9Z)/14:0) (PW001425); phospholipid biosynthesis CL(16:1(9Z)/14:0/18:1(9Z)/18:1(9Z)) (PW001427); phospholipid biosynthesis CL(16:1(9Z)/14:0/19:0cycv8c/14:0) (PW001429); phospholipid biosynthesis CL(16:1(9Z)/14:0/19:0cycv8c/19:0cycv8c) (PW001430); phospholipid biosynthesis CL(16:1(9Z)/15:0cyclo/14:0/15:0cyclo) (PW001431); phospholipid biosynthesis CL(16:1(9Z)/15:0cyclo/14:0/16:1(9Z)) (PW001437); phospholipid biosynthesis CL(16:1(9Z)/15:0cyclo/15:0cyclo/14:0) ) (PW001724); phospholipid biosynthesis CL(16:1(9Z)/15:0cyclo/15:0cyclo/17:0cycw7c) (PW001440); phospholipid biosynthesis CL(16:1(9Z)/15:0cyclo/15:0cyclo/18:1(9Z)) (PW001441); phospholipid biosynthesis CL(16:1(9Z)/15:0cyclo/15:0cyclo/19:0cycv8c) (PW001442); phospholipid biosynthesis CL(16:1(9Z)/15:0cyclo/16:0/16:1(9Z)) (PW001449); phospholipid biosynthesis CL(16:1(9Z)/15:0cyclo/16:1(9Z)/14:0) (PW001450); phospholipid biosynthesis CL(16:1(9Z)/15:0cyclo/16:1(9Z)/15:0cyclo) (PW001451); phospholipid biosynthesis CL(16:1(9Z)/15:0cyclo/16:1(9Z)/16:0) (PW001452); phospholipid biosynthesis CL(16:1(9Z)/15:0cyclo/16:1(9Z)/16:1(9Z)) (PW001453); phospholipid biosynthesis CL(16:1(9Z)/15:0cyclo/16:1(9Z)/18:1(9Z)) (PW001455); phospholipid biosynthesis CL(16:1(9Z)/15:0cyclo/16:1(9Z)/19:0cycv8c) (PW001456); phospholipid biosynthesis CL(16:1(9Z)/15:0cyclo/17:0cycw7c/15:0cyclo) (PW001457); phospholipid biosynthesis CL(16:1(9Z)/15:0cyclo/17:0cycw7c/16:1(9Z)) (PW001458); phospholipid biosynthesis CL(16:1(9Z)/15:0cyclo/17:0cycw7c/17:0cycw7c) (PW001459); phospholipid biosynthesis CL(16:1(9Z)/15:0cyclo/18:1(9Z)/15:0cyclo) (PW001460); phospholipid biosynthesis CL(16:1(9Z)/15:0cyclo/18:1(9Z)/16:1(9Z)) (PW001461); phospholipid biosynthesis CL(16:1(9Z)/15:0cyclo/18:1(9Z)/18:1(9Z)) (PW001462); phospholipid biosynthesis CL(16:1(9Z)/15:0cyclo/19:0cycv8c/15:0cyclo) (PW001463); phospholipid biosynthesis CL(16:1(9Z)/15:0cyclo/19:0cycv8c/16:1(9Z)) (PW001468); phospholipid biosynthesis CL(16:1(9Z)/15:0cyclo/19:0cycv8c/19:0cycv8c) (PW001469); phospholipid biosynthesis CL(16:1(9Z)/16:0/14:0/14:0) (PW001470); phospholipid biosynthesis CL(16:1(9Z)/16:0/14:0/16:0) (PW001471); phospholipid biosynthesis CL(16:1(9Z)/16:0/14:0/16:1(9Z)) (PW001472); phospholipid biosynthesis CL(16:1(9Z)/16:0/16:0/14:0) (PW001477); phospholipid biosynthesis CL(16:1(9Z)/16:0/16:0/17:0cycw7c) (PW001478); phospholipid biosynthesis CL(16:1(9Z)/16:0/16:0/18:1(9Z)) (PW001479); phospholipid biosynthesis CL(16:1(9Z)/16:0/16:0/19:0cycv8c) (PW001480); phospholipid biosynthesis CL(16:1(9Z)/16:0/16:1(9Z)/14:0) (PW001481); phospholipid biosynthesis CL(16:1(9Z)/16:0/16:1(9Z)/16:0) (PW001486); phospholipid biosynthesis CL(16:1(9Z)/16:0/16:1(9Z)/16:1(9Z)) (PW001487); phospholipid biosynthesis CL(16:1(9Z)/16:0/16:1(9Z)/17:0cycw7c) (PW001488); phospholipid biosynthesis CL(16:1(9Z)/16:0/16:1(9Z)/18:1(9Z)) (PW001489); phospholipid biosynthesis CL(16:1(9Z)/16:0/16:1(9Z)/19:0cycv8c) (PW001490); phospholipid biosynthesis CL(16:1(9Z)/16:0/17:0cycw7c/16:0) (PW001491); phospholipid biosynthesis CL(16:1(9Z)/16:0/17:0cycw7c/16:1(9Z)) (PW001496); phospholipid biosynthesis CL(16:1(9Z)/16:0/17:0cycw7c/17:0cycw7c) (PW001497); phospholipid biosynthesis CL(16:1(9Z)/16:0/18:1(9Z)/16:0) (PW001501); phospholipid biosynthesis CL(16:1(9Z)/16:0/18:1(9Z)/16:1(9Z)) (PW001503); phospholipid biosynthesis CL(16:1(9Z)/16:0/18:1(9Z)/18:1(9Z)) (PW001504); phospholipid biosynthesis CL(16:1(9Z)/16:0/19:0cycv8c/16:0) (PW001505); phospholipid biosynthesis CL(16:1(9Z)/16:0/19:0cycv8c/16:1(9Z)) (PW001508); phospholipid biosynthesis CL(16:1(9Z)/16:0/19:0cycv8c/19:0cycv8c) (PW001509); phospholipid biosynthesis CL(16:1(9Z)/16:1(9Z)/14:0/14:0) (PW001510); phospholipid biosynthesis CL(16:1(9Z)/16:1(9Z)/14:0/15:0cyclo) (PW001511); phospholipid biosynthesis CL(16:1(9Z)/16:1(9Z)/14:0/16:0) (PW001512); phospholipid biosynthesis CL(16:1(9Z)/16:1(9Z)/14:0/16:1(9Z)) (PW001513); phospholipid biosynthesis CL(16:1(9Z)/16:1(9Z)/14:0/17:0cycw7c) (PW001520); phospholipid biosynthesis CL(16:1(9Z)/16:1(9Z)/14:0/18:1(9Z)) (PW001521); phospholipid biosynthesis CL(16:1(9Z)/16:1(9Z)/14:0/19:0cycv8c) (PW001522); phospholipid biosynthesis CL(16:1(9Z)/16:1(9Z)/16:1(9Z)/14:0) (PW001523); phospholipid biosynthesis CL(16:1(9Z)/16:1(9Z)/16:1(9Z)/17:0cycw7c) (PW001524); phospholipid biosynthesis CL(16:1(9Z)/16:1(9Z)/16:1(9Z)/18:1(9Z)) (PW001525); phospholipid biosynthesis CL(16:1(9Z)/16:1(9Z)/16:1(9Z)/19:0cycv8c) (PW001526); phospholipid biosynthesis CL(16:1(9Z)/16:1(9Z)/17:0cycw7c/14:0) (PW001535); phospholipid biosynthesis CL(16:1(9Z)/16:1(9Z)/17:0cycw7c/15:0cyclo) (PW001536); phospholipid biosynthesis CL(16:1(9Z)/16:1(9Z)/17:0cycw7c/16:0) (PW001537); phospholipid biosynthesis CL(16:1(9Z)/16:1(9Z)/17:0cycw7c/16:1(9Z)) (PW001538); phospholipid biosynthesis CL(16:1(9Z)/16:1(9Z)/17:0cycw7c/17:0cycw7c) (PW001539); phospholipid biosynthesis CL(16:1(9Z)/16:1(9Z)/17:0cycw7c/18:1(9Z)) (PW001542); phospholipid biosynthesis CL(16:1(9Z)/16:1(9Z)/17:0cycw7c/19:0cycv8c) (PW001543); phospholipid biosynthesis CL(16:1(9Z)/16:1(9Z)/18:1(9Z)/14:0) (PW001544); phospholipid biosynthesis CL(16:1(9Z)/16:1(9Z)/18:1(9Z)/15:0cyclo) (PW001545); phospholipid biosynthesis CL(16:1(9Z)/16:1(9Z)/18:1(9Z)/16:0) (PW001546); phospholipid biosynthesis CL(16:1(9Z)/16:1(9Z)/18:1(9Z)/16:1(9Z)) (PW001547); phospholipid biosynthesis CL(16:1(9Z)/16:1(9Z)/18:1(9Z)/17:0cycw7c) (PW001548); phospholipid biosynthesis CL(16:1(9Z)/16:1(9Z)/18:1(9Z)/18:1(9Z)) (PW001549); phospholipid biosynthesis CL(16:1(9Z)/16:1(9Z)/18:1(9Z)/19:0cycv8c) (PW001550); phospholipid biosynthesis CL(16:1(9Z)/16:1(9Z)/19:0cycv8c/14:0) (PW001551); phospholipid biosynthesis CL(16:1(9Z)/16:1(9Z)/19:0cycv8c/15:0cyclo) (PW001552); phospholipid biosynthesis CL(16:1(9Z)/16:1(9Z)/19:0cycv8c/16:0) (PW001553); phospholipid biosynthesis CL(16:1(9Z)/16:1(9Z)/19:0cycv8c/16:1(9Z)) (PW001554); phospholipid biosynthesis CL(16:1(9Z)/16:1(9Z)/19:0cycv8c/17:0cycw7c) (PW001555); phospholipid biosynthesis CL(16:1(9Z)/16:1(9Z)/19:0cycv8c/18:1(9Z)) (PW001556); phospholipid biosynthesis CL(16:1(9Z)/16:1(9Z)/19:0cycv8c/19:0cycv8c) (PW001557); phospholipid biosynthesis CL(16:1(9Z)/17:0cycw7c/14:0/16:1(9Z)) (PW001558); phospholipid biosynthesis CL(16:1(9Z)/17:0cycw7c/14:0/17:0cycw7c) (PW001559); phospholipid biosynthesis CL(16:1(9Z)/17:0cycw7c/16:1(9Z)/14:0) (PW001560); phospholipid biosynthesis CL(16:1(9Z)/17:0cycw7c/16:1(9Z)/17:0cycw7c) (PW001561); phospholipid biosynthesis CL(16:1(9Z)/17:0cycw7c/17:0cycw7c/14:0) (PW001562); phospholipid biosynthesis CL(16:1(9Z)/17:0cycw7c/17:0cycw7c/16:1(9Z)) (PW001563); phospholipid biosynthesis CL(16:1(9Z)/17:0cycw7c/17:0cycw7c/17:0cycw7c) (PW001564); phospholipid biosynthesis CL(16:1(9Z)/17:0cycw7c/17:0cycw7c/18:1(9Z)) (PW001565); phospholipid biosynthesis CL(16:1(9Z)/17:0cycw7c/17:0cycw7c/19:0cycv8c) (PW001566); phospholipid biosynthesis CL(16:1(9Z)/17:0cycw7c/18:1(9Z)/17:0cycw7c) (PW001567); phospholipid biosynthesis CL(16:1(9Z)/17:0cycw7c/18:1(9Z)/18:1(9Z)) (PW001568); phospholipid biosynthesis CL(16:1(9Z)/17:0cycw7c/19:0cycv8c/17:0cycw7c) (PW001569); phospholipid biosynthesis CL(16:1(9Z)/17:0cycw7c/19:0cycv8c/19:0cycv8c) (PW001570); phospholipid biosynthesis CL(16:1(9Z)/18:1(9Z)/14:0/14:0) (PW001571); phospholipid biosynthesis CL(16:1(9Z)/18:1(9Z)/14:0/16:1(9Z)) (PW001572); phospholipid biosynthesis CL(16:1(9Z)/18:1(9Z)/14:0/18:1(9Z)) (PW001573); phospholipid biosynthesis CL(16:1(9Z)/18:1(9Z)/16:1(9Z)/14:0) (PW001574); phospholipid biosynthesis CL(16:1(9Z)/18:1(9Z)/16:1(9Z)/17:0cycw7c) (PW001575); phospholipid biosynthesis CL(16:1(9Z)/18:1(9Z)/16:1(9Z)/18:1(9Z)) (PW001576); phospholipid biosynthesis CL(16:1(9Z)/18:1(9Z)/16:1(9Z)/19:0cycv8c) (PW001589); phospholipid biosynthesis CL(16:1(9Z)/18:1(9Z)/17:0cycw7c/16:1(9Z)) (PW001590); phospholipid biosynthesis CL(16:1(9Z)/18:1(9Z)/17:0cycw7c/17:0cycw7c) (PW001591); phospholipid biosynthesis CL(16:1(9Z)/18:1(9Z)/17:0cycw7c/18:1(9Z)) (PW001592); phospholipid biosynthesis CL(16:1(9Z)/18:1(9Z)/18:1(9Z)/14:0) (PW001593); phospholipid biosynthesis CL(16:1(9Z)/18:1(9Z)/18:1(9Z)/16:1(9Z)) (PW001602); phospholipid biosynthesis CL(16:1(9Z)/18:1(9Z)/18:1(9Z)/17:0cycw7c) (PW001603); phospholipid biosynthesis CL(16:1(9Z)/18:1(9Z)/18:1(9Z)/18:1(9Z)) (PW001604); phospholipid biosynthesis CL(16:1(9Z)/18:1(9Z)/18:1(9Z)/19:0cycv8c) (PW001605); phospholipid biosynthesis CL(16:1(9Z)/18:1(9Z)/19:0cycv8c/16:1(9Z)) (PW001606); phospholipid biosynthesis CL(16:1(9Z)/18:1(9Z)/19:0cycv8c/18:1(9Z)) (PW001611); phospholipid biosynthesis CL(16:1(9Z)/18:1(9Z)/19:0cycv8c/19:0cycv8c) (PW001614); phospholipid biosynthesis CL(16:1(9Z)/19:0cycv8c/14:0/14:0) (PW001615); phospholipid biosynthesis CL(16:1(9Z)/19:0cycv8c/14:0/16:1(9Z)) (PW001616); phospholipid biosynthesis CL(16:1(9Z)/19:0cycv8c/14:0/19:0cycv8c) (PW001617); phospholipid biosynthesis CL(16:1(9Z)/19:0cycv8c/16:1(9Z)/14:0) (PW001624); phospholipid biosynthesis CL(16:1(9Z)/19:0cycv8c/16:1(9Z)/17:0cycw7c) (PW001625); phospholipid biosynthesis CL(16:1(9Z)/19:0cycv8c/16:1(9Z)/19:0cycv8c) (PW001626); phospholipid biosynthesis CL(16:1(9Z)/19:0cycv8c/17:0cycw7c/16:1(9Z)) (PW001627); phospholipid biosynthesis CL(16:1(9Z)/19:0cycv8c/17:0cycw7c/17:0cycw7c) (PW001628); phospholipid biosynthesis CL(16:1(9Z)/19:0cycv8c/17:0cycw7c/19:0cycv8c) (PW001631); phospholipid biosynthesis CL(16:1(9Z)/19:0cycv8c/18:1(9Z)/18:1(9Z)) (PW001636); phospholipid biosynthesis CL(16:1(9Z)/19:0cycv8c/18:1(9Z)/19:0cycv8c) (PW001637); phospholipid biosynthesis CL(16:1(9Z)/19:0cycv8c/19:0cycv8c/14:0) (PW001639); phospholipid biosynthesis CL(16:1(9Z)/19:0cycv8c/19:0cycv8c/16:1(9Z)) (PW001641); phospholipid biosynthesis CL(16:1(9Z)/19:0cycv8c/19:0cycv8c/17:0cycw7c) (PW001642); phospholipid biosynthesis CL(16:1(9Z)/19:0cycv8c/19:0cycv8c/18:1(9Z)) (PW001643); phospholipid biosynthesis CL(17:0cycw7c/15:0cyclo/14:0/14:0) (PW001650); phospholipid biosynthesis CL(17:0cycw7c/15:0cyclo/16:0/17:0cycw7c) (PW001652); phospholipid biosynthesis CL(17:0cycw7c/15:0cyclo/16:1(9Z)/17:0cycw7c) (PW001653); phospholipid biosynthesis CL(17:0cycw7c/15:0cyclo/17:0cycw7c/14:0) (PW001654); phospholipid biosynthesis CL(17:0cycw7c/15:0cyclo/17:0cycw7c/15:0cyclo) (PW001655); phospholipid biosynthesis CL(17:0cycw7c/15:0cyclo/17:0cycw7c/16:0) (PW001656); phospholipid biosynthesis CL(17:0cycw7c/15:0cyclo/17:0cycw7c/16:1(9Z)) (PW001657); phospholipid biosynthesis CL(17:0cycw7c/15:0cyclo/17:0cycw7c/17:0cycw7c) (PW001658); phospholipid biosynthesis CL(17:0cycw7c/15:0cyclo/17:0cycw7c/18:1(9Z)) (PW001659); phospholipid biosynthesis CL(17:0cycw7c/15:0cyclo/17:0cycw7c/19:0cycv8c) (PW001660); phospholipid biosynthesis CL(17:0cycw7c/15:0cyclo/18:1(9Z)/17:0cycw7c) (PW001661); phospholipid biosynthesis CL(17:0cycw7c/15:0cyclo/19:0cycv8c/17:0cycw7c) (PW001662); phospholipid biosynthesis CL(17:0cycw7c/16:0/14:0/16:0) (PW001663); phospholipid biosynthesis CL(17:0cycw7c/16:0/14:0/17:0cycw7c) (PW001674); phospholipid biosynthesis CL(17:0cycw7c/16:0/16:0/14:0) (PW001675); phospholipid biosynthesis CL(17:0cycw7c/16:0/16:0/17:0cycw7c) (PW001676); phospholipid biosynthesis CL(17:0cycw7c/16:0/16:1(9Z)/17:0cycw7c) (PW001677); phospholipid biosynthesis CL(17:0cycw7c/16:0/17:0cycw7c/14:0) (PW001678); phospholipid biosynthesis CL(17:0cycw7c/16:0/17:0cycw7c/16:0) (PW001681); phospholipid biosynthesis CL(17:0cycw7c/16:0/17:0cycw7c/16:1(9Z)) (PW001682); phospholipid biosynthesis CL(17:0cycw7c/16:0/17:0cycw7c/17:0cycw7c) (PW001683); phospholipid biosynthesis CL(17:0cycw7c/16:0/17:0cycw7c/18:1(9Z)) (PW001684); phospholipid biosynthesis CL(17:0cycw7c/16:0/17:0cycw7c/19:0cycv8c) (PW001689); phospholipid biosynthesis CL(17:0cycw7c/16:0/18:1(9Z)/17:0cycw7c) (PW001690); phospholipid biosynthesis CL(17:0cycw7c/16:0/19:0cycv8c/17:0cycw7c) (PW001691); phospholipid biosynthesis CL(17:0cycw7c/16:1(9Z)/14:0/16:1(9Z)) (PW001693); phospholipid biosynthesis I (18:0, 18:0) (PW001001); phospholipid biosynthesis I (CL(18:2(9Z,12Z)/18:2(9Z,12Z)/18:2(9Z,12Z)/18:2(9Z,12Z)) ) (PW001025); phospholipid biosynthesisCL(16:0/16:1(9Z)/16:1(9Z)/19:0cycv8c) (PW001314); phospholipid biosynthesisCL(16:1(9Z)/15:0cyclo/16:1(9Z)/17:0cycw7c) (PW001454)